Fam114a2 mouse PMID:34315090
Organism: Mus musculus
Type: Gene Ontology causal activity model
Gene products: Fam114a2

Activities:
1. activity of Fam114a2 [PMID 34315090]
   occurs in: testis [PMID 34315090]